Pathway figure: Anti-apoptotic effects of astaxanthin in neurological diseases
Paper: Astaxanthin as a Potential Neuroprotective Agent for Neurological Diseases. Haijian Wu, et al. Mar Drugs. 2015 Sep;13(9):5750-5766. PMC4584352, F3
Automatic matches of the figure's words to Homo sapiens gene names (unchecked): CASP1, CASP6, CASP14, PIK3R5, AKT2, MAPK12, MAPK14, MAPK1, MAPK3, CASP7, CASP8, MAPK11, BCL2, CASP12, MAPK13, CASP2, CASP3, MAPK10, CASP5, MAPK8, CASP10, CASP4, PIK3R3, PIK3R6, AKT1, AKT3, CASP9, PIK3CA, APAF1, MAPK9, PIK3CG, PIK3R4, BAX, PIK3CD, PIK3CB

Caption: The anti-apoptotic effects of astaxanthin in neurological diseases. Astaxanthin induces the activation of PI3K/Akt survival pathway, promoting the phosphorylation-dependent inactivation of Bad, which leads to a decrease in caspase-dependent neuronal apoptosis. Astaxanthin also maintains mitochondria integrity through modulation of p38 and MEK signaling pathways, which reduces cytochrome c release and inhibits caspase-dependent apoptotic cell death.
